Mrpl9 (MGI:MGI:2137211)
GO-CAM causal activity model. Organism: Mus musculus.

Other statements:
- Mrpl9 (located in mitochondrion (part of brain)) [high throughput direct assay: PMID 14651853]
- Mrpl9 (located in mitochondrion (part of liver)) [high throughput direct assay: PMID 14651853]
- Mrpl9 (located in mitochondrion (part of metanephros)) [high throughput direct assay: PMID 14651853]
- Mrpl9 (located in mitochondrion) [high throughput direct assay: PMID 18614015]